MNXR177696: RXN0-5361.c

Reaction: 23-cyclic-nucloetide-PO4 (MNXM14372) + 3-phosphooligonucleotides (MNXM734592) = RNA-Holder (MNXM681160)
Not balanced or not checked.
Compounds:
- 23-cyclic-nucloetide-PO4 (MNXM14372; seedM:cpd21928), C5H7O6P*, charge -1, SMILES [*][C@@H]1O[C@H](CO)[C@H]2OP(=O)([O-])O[C@H]21
- 3-phosphooligonucleotides (MNXM734592; seedM:cpd22082), C5H6O9P2*3, charge -3, SMILES [*]OP(=O)([O-])OC[C@H]1O[C@@H]([*])[C@H]([*])[C@@H]1OP(=O)([O-])[O-]
- RNA-Holder (MNXM681160; seedM:cpd28041), C10H14O16P3*4, charge -3, SMILES [*]OP(=O)([O-])OC[C@H]1O[C@@H]([*])[C@H](O)[C@@H]1OP(=O)([O-])OC[C@H]1O[C@@H]([*])[C@H](O)[C@@H]1OP(=O)([O-])O[*]
EC numbers: 3.1.27.-

The same reaction in each source database:
- ModelSEED rxn26311 (RXN0-5361.c): RNA-Holder = 23-cyclic-nucloetide-PO4 + 3-phosphooligonucleotides
